Left side:
- enterobactin [enterobactin(1−)]: CHEBI:77805; formula C30H26N3O15, charge -1; SMILES O=C(N[C@H]1COC(=O)[C@@H](NC(=O)c2cccc(O)c2O)COC(=O)[C@@H](NC(=O)c2cccc(O)c2O)COC1=O)c1cccc(O)c1[O-]
- 3 x H2O [water]: CHEBI:15377; formula H2O, charge 0; SMILES O
Right side:
- 3 x N-(2,3-dihydroxybenzoyl)-L-serine [N-(2,3-dihydroxybenzoyl)-L-serinate]: CHEBI:58154; formula C10H10NO6, charge -1; SMILES O=C(N[C@@H](CO)C(=O)[O-])c1cccc(O)c1O
- 2 x H(+) [hydron]: CHEBI:15378; formula H, charge 1; SMILES [H+]
Reaction SMILES (left to right): O=C(N[C@H]1COC(=O)[C@@H](NC(=O)C2=CC=CC(O)=C2O)COC(=O)[C@@H](NC(=O)C2=C(O)C(O)=CC=C2)COC1=O)C1=CC=CC(O)=C1[O-].[H]O[H].[H]O[H].[H]O[H]>>O=C(N[C@@H](CO)C(=O)[O-])C1=CC=CC(O)=C1O.O=C(N[C@@H](CO)C(=O)[O-])C1=CC=CC(O)=C1O.O=C(N[C@@H](CO)C(=O)[O-])C1=CC=CC(O)=C1O.[H+].[H+]
Status: approved, chemically balanced.

Enzymes curated in Swiss-Prot (3 proteins, 3 organisms):
- Aspergillus nidulans (strain FGSC A4 / ATCC 38163 / CBS 112.46 / NRRL 194 / M139) (Emericella nidulans): estA, Siderophore enterobactin esterase (Q5AV79; physiological direction left-to-right; experimental; PMID:30070018)
- Escherichia coli (strain K12): fes, Iron(III) enterobactin esterase (P13039; experimental; PMID:150859, PMID:1534808, PMID:8148617)
- Escherichia coli O6:H1 (strain CFT073 / ATCC 700928 / UPEC): fes, Iron(III) enterobactin esterase (A0A0H2V760; experimental; PMID:16076215)

Literature: PMID:1534808, PMID:150859, PMID:8148617

These participants make up RHEA:28018: enterobactin + 3 H2O = 3 N-(2,3-dihydroxybenzoyl)-L-serine + 2 H(+)
Gene Ontology function: GO:0008849 enterochelin esterase activity
Cross-references: EcoCyc RXN0-1661; MetaCyc RXN0-1661
